EC 3.1.1.14: chlorophyllase (BRENDA) (part 1 of 5)
Reaction: Chlorophyll + H2O = phytol + chlorophyllide
Class: Hydrolases > Acting on ester bonds > Carboxylic-ester hydrolases
Synonyms: More, chlorophyll chlorophyllido-hydrolyase, Chlase, coronatine-induced protein, CLH, chlorophyllase, chlorophyll-chlorophyllidohydrolase, chlorophyll-chlorophyllide hydrolase, chlorophyll chlorophyllido-hydrolase, chlorophyll-chlorophyllido hydrolase, Chase 1, Chlorophyllase-1, CLH2, CLH3, chlorophyll-chlorophyllido-hydrolase, AtCLH1, AtCLH2, Chlase2, CLH1, Chl-degrading enzyme, chlorophyll chlorophyllidohydrolase, CHL1, chlorophyllase 1, CHlase F1, Chlase F2, DV20_35655, TK50_20200, Micau_5231, chlorophyllase-like, VAB18032_29991, ADK43_31155, IbChlase, chlorophyllase 2, Chlase 2, LK07_10060, ADK38_11350, SL103_16385, Sare_3190, AJAP_22265, FM21_30765, KALB_5797, SAVERM_2604, Y717_00135, Chlorophyllase multi-domain protein, BE15_26615, ADL32_23315, SAMN05660733_05076, UK23_27830, SD37_17575, DF19_10980, TU94_29540, truncated chlorophyllase 2, CYY8467 Chlase2, P354_07750, ADK78_03330, CSB93_3304, chlorophyllase family protein, ERS008530_03671, Theco_3404, DJ93_5833, DM48_2363, BG04_602, F775_31213, HMPREF9554_01030, DR71_1130, DM39_4274, AMTR_s00002p00270990, AW19_2954, ERS008472_03552, Namu_1618, BZ13_341, coronatine-induced protein 1, BOLC2T10484H, CACLH, chlorophyllase type 0, Chlase1, Csa_2G222090, JCGZ_02225, MTR_1g041385, BoCLH1, BOLC5T30519H, Os10g0419600, chlorophyllase-2, POPTR_010G082300, SETIT_9G266700v2, TRIUR3_22141, VIT_07s0151g00110, ZEAMMB73_Zm00001d032926, Nos7524_0754, CyanoCLH, cce_5094, SD80_11705, GKIL_3644, Cha6605_2121, QR77_15265, CJJ17_24065, SGM_2508, BC342_33805, LP52_09115, DJ90_4464, Z051_21130, XU06_03985, BXO91_01455, ADL21_28415, CrCLH1, chlorophyllase1, SAMN05421833_13812, SNA_20280, MAB_3744, BV96_01378, H489_0111595, O3I_013485, FG87_12610, ADL28_40565, YC6258_05192, VZ95_07895, DDY18_06460, LL06_17325, AMED_0735
BRENDA pathways: chlorophyll metabolism
KEGG pathways: Biosynthesis of secondary metabolites; Porphyrin metabolism
MetaCyc pathways: chlorophyll a degradation I; chlorophyll a degradation II; chlorophyll a degradation III

Shioi, Y.; Sasa, T. Purification of solubilized chlorophyllase from Chlorella protothecoides (1986), Methods Enzymol., 123, 421-427.
Organisms: Auxenochlorella protothecoides
Natural substrates and products: the enzyme participates in the phytyl ester formation in the final step of chlorophyll biosynthesis
Substrates and products: chlorophyll a + H2O -> chlorophyllide a + phytol; chlorophyll aXXX ester + alcohol -> chlorophyllide a(alcohol) + phytol
KM: 0.002 mM for chlorophyll a
Specific activity: 0.96 µmol/min/mg
pH optimum: 6-8.5
Application: synthesis (useful tool for preparing chlorophyllides and chlorophyll derivatives esterified with various alcohols)

Lambers, J.W.J.; Terpstra, W. Inactivation of chlorophyllase by negatively charged plant membrane lipids (1985), Biochim. Biophys. Acta, 831, 225-235.
Organisms: Phaeodactylum tricornutum
Substrates and products: chlorophyll + H2O -> chlorophyllide + ?
Inhibitors (-): phosphatidyl glycerol (and sulfoquinovosyldiacylglycerol, inactivation in a cooperative manner); sulfoquinovosyldiacylglycerol (and phosphatidyl glycerol, inactivation in a cooperative manner)

Lambers, J.W.J.; Velthuis, H.W.; Terpstra, W. Molecular mass estimation of chlorophyllase in situ by radiation inactivation analysis. Studies on the composition of the isolated enzyme (1985), Biochim. Biophys. Acta, 831, 213-224.
Organisms: Phaeodactylum tricornutum
Localisation: thylakoid membrane
Post-translational modification: side-chain modification (glycoprotein)
Molecular weight: 26000 Da (gel filtration)

Fiedor, L.; Rosenbach-Belkin, V.; Scherz, A. The stereospecific interaction between chlorophylls and chlorophyllase. Possible implication for chlorophyll biosynthesis and degradation (1992), J. Biol. Chem., 267, 22043-22047.
Organisms: Melia azedarach, Tetragonia tetragonoides
Protein: L. China tree [Melia azedarach]
Substrates and products: bacteriochlorophyll + H2O -> ? [Melia azedarach, Tetragonia tetragonoides]; chlorophyll + H2O -> chlorophyllide + ? [Melia azedarach, Tetragonia tetragonoides]; the enzyme acts preferentially with compounds having the isocyclic carbomethoxy and C-17 propionic residue facing opposite sides of the pyorphyrin macrocycle [Melia azedarach, Tetragonia tetragonoides]
Localisation: chloroplast [Melia azedarach, Tetragonia tetragonoides]

Tanaka, K.; Kakuno, T.; Yamashita, J.; Horio, T. Purification and properties of chlorophyllase from greened rye seedlings (1982), J. Biochem., 92, 1763-1773.
Organisms: Secale cereale
Substrates and products: bacteriochlorophyll a + H2O -> bacteriochlorophyllide a + phytol; chlorophyll a + H2O -> chlorophyllide a + phytol; chlorophyll b + H2O -> chlorophyllide b + phytol
Activators (+): acetone (30% acetone stimulates hydrolysis of bacteriochlorophyll by 50%, stimulates hydrolysis of chlorophyll a by about 400%)
Inhibitors (-): PCMB
KM: 0.004 mM for bacteriochlorophyll a (pH 7.5, 30°C); 0.012 mM for chlorophyll a (pH 7.5, 30°C)
Specific activity: 0.48 µmol/min/mg
Source tissue: seedling
Molecular weight: 39000 Da (gel filtration)
pH optimum: 6-7.5 (hydrolysis of bacteriochlorophyll a); 7-8.5 (hydrolysis of chlorophyll a)
Temperature optimum: 30 °C
pH stability: 6-9 (4°C, 24 h, stable); 7.5 (stable in presence or absence of 30% acetone)
Thermal stability: 30 °C (not stable above a 10% concentration of acetone)

Shimokawa, K. Hydrophobic chromatographic purification of ethylene-enhanced chlorophyllase from Citrus unshiu fruits (1982), Biochemistry, 21, 543-545.
Organisms: Citrus unshiu
Substrates and products: chlorophyll a + H2O -> chlorophyllide a + phytol
KM: 0.00265 mM for chlorophyll a; 0.00375 mM for chlorophyll a
Source tissue: fruit
Subunits: tetramer (4 * 27000, SDS-PAGE)
Molecular weight: 27000 Da (4 * 27000, SDS-PAGE); 110000 Da (gel filtration)
pH optimum: 7 (with both phosphate buffer and borate buffer)
pH range: 6.2-8.1 (50% of maximal activity at pH 6.2 and 8.1)
Temperature optimum: 20 °C
Thermal stability: 60 °C (10 min, 50% loss of activity)

Shimokawa, K. Purification of ethylene-enhanced chlorophyllase from Citrus unshiu fruits (1981), Agric. Biol. Chem., 45, 2357-2359.
Organisms: Citrus unshiu
Substrates and products: chlorophyll a + H2O -> chlorophyllide a + phytol
Specific activity: 2 µmol/min/mg
Source tissue: fruit
Subunits: tetramer (4 * 27000, SDS-PAGE)
Molecular weight: 27000 Da (4 * 27000, SDS-PAGE); 110000 Da (gel filtration)
pH optimum: 7 (with both phosphate buffer and borate buffer)
pH range: 6.2-8.1 (50% of maximal activity at pH 6.2 and 8.1)

Terpstra, W. Identification of chlorophyllase as a glycoprotein (1981), FEBS Lett., 126, 231-235.
Organisms: Phaeodactylum tricornutum
Post-translational modification: side-chain modification glycoprotein

Shioi, Y.; Tamai, H.; Sasa, T. A simple purification method for the preparation of solubilized chlorophyllase from Chlorella protothecoides (1980), Anal. Biochem., 105, 74-79.
Organisms: Auxenochlorella protothecoides
Substrates and products: chlorophyll a + H2O -> chlorophyllide a + phytol
Specific activity: 0.96 µmol/min/mg
Molecular weight: 38000 Da
pH optimum: 6-8.5
Temperature optimum: 45 °C

Moll, W.A.W.; Stegwee, D. The activity of Triton X-100 soluble chlorophyllase in liposomes (1978), Planta, 140, 75-80.
Organisms: Phaseolus vulgaris
Substrates and products: chlorophyll a + CH3OH + phytol -> methylchlorophyllide + ?; chlorophyll a + H2O <=> chlorophyllide a + phytol; chlorophyllide a + phytol <=> chlorophyll a + H2O
Inhibitors (-): phytol (in methanol, hydrolysis of chlorophyll a); Triton X-100
Specific activity: 35.55 µmol/min/mg (etioplast); 41.3 µmol/min/mg (chloroplast)
Localisation: chloroplast; etioplast
Source tissue: leaf
Subunits: x * 30000, SDS-PAGE
Molecular weight: 30000 Da (x * 30000, SDS-PAGE)

Holden, M. The breakdown of chlorophyll by chlorophyllase (1961), Biochem. J., 78, 359-364.
Organisms: Beta vulgaris
Protein: var. saccharifera
Natural substrates and products: first stage in the enzymic breakdown of chlorophyll in vivo may be the removal of the phytol side chain by chlorophyllase
Activators (+): acetone (presence of a solvent such as acetone is essential for enzyme action)
Source tissue: leaf
pH optimum: 7.5-8 (soluble enzyme)
pH range: 6.4-8.7 (pH 6.4: about 70% of maximal activity, pH 8.7: about 80% of maximal activity, soluble enzyme)
Temperature optimum: 20-30 °C
Temperature range: 45 °C (0°C: about 35% of maximal activity, 45°C: about 50% of maximal activity)
pH stability: 3 (rapid inactivation); 6-8 (0°C, loss of 2% of activity per day)
Thermal stability: 20 °C (24 h, 30-50% loss of activity); 45 °C (1 h, pH 7, citrate buffer, stable. Complete loss of activity in presence of 40% acetone); 60 °C (10 min, 40% loss of activity); 65 °C (destroyed within 10 min)
Stability: 60% loss of activity after dialysis against distilled water in the cold for 48 h
Purification: partial

Klein, A.O.; Vishniac, W. Activity and partial purification of chlorophyllase in aqueous systems (1961), J. Biol. Chem., 236, 2544-2547.
Organisms: Secale cereale
Substrates and products: bacteriochlorophyll + H2O => ?; chlorobium chlorophyll + H2O => ?; chlorophyll a + H2O => chlorophyllide a + phytol; pheophytin a + H2O => ?; pheophytin b + H2O => ?
Inhibitors (-): ferricyanide (2 mM, 17% inhibition); PCMB
KM: 0.015 mM for pheophytin a
Source tissue: seedling
pH optimum: 6-8
Purification: partial

Michalski, T.J.; Bradshaw, C.; Hunt, J.E.; Norris, J.R.; Katz, J.J. Triton X-100 reacts with chlorophyll in the presence of chlorophyllase (1987), FEBS Lett., 226, 72-76.
Organisms: Ailanthus altissimus
Substrates and products: bacteriochlorophyll a + Triton X-100 + H2O -> bacteriochlorophyllide a tritonyl ester; chlorophyll a + Triton X-100 + H2O -> chlorophyllide a tritonyl ester; pyrobacteriochlorophyll a + Triton X-100 + H2O -> pyrobacteriochlorophyllide a tritonyl ester; pyrochlorophyll a + Triton X-100 + H2O -> pyrochlorophyllide a tritonyl ester + phytol

Amir-Shapira, D.; Goldschmidt, E.E.; Altman, A. Autolysis of chlorophyll in aqueous and detergent suspension of chloroplast fragments (1986), Plant Sci., 43, 201-206.
Organisms: Citrus sinensis, Petroselinum crispum
Natural substrates and products: autolysis of chlorophyll appears to be brought about by enzymatic activity of chlorophyllase which upon membrane disruption and solubilization obtains access to its chlorophyll substrate [Petroselinum crispum, Citrus sinensis]
Localisation: chloroplast [Petroselinum crispum, Citrus sinensis]
Source tissue: leaf [Petroselinum crispum, Citrus sinensis]

Lambers, J.W.J.; Verkleij, A.J.; Terpstra, W. Reconstitution of chlorophyllase with mixed plant lipids in the presence and absence of Mg2+. Influence of single and mixed plant lipids on enzymatic stability (1984), Biochim. Biophys. Acta, 786, 1-8.
Organisms: Phaeodactylum tricornutum
Thermal stability: association of chlorophyllase with mixed monogalactosyldiacylglycerol and phosphatidylglycerol and also with mixed digalactosyldiacylglycerol and phosphatidylglycerol leads to highly increased heat stability. Single lipids are shown to have a much lower or no stabilizing influence. Only with phosphatidylglycerol, in the absence of Mg2+, is any notable enzyme stabilization observed

Terpstra, W.; Lambers, J.W.J. Interactions between chlorophyllase, chlorophyll a, plant lipids and Mg2+ (1983), Biochim. Biophys. Acta, 746, 23-31.
Organisms: Phaeodactylum tricornutum
Metals and ions: Mg2+ in combination with dithiothreitol Mg2+ can activate chlorophyllase-catalyzed chlorophyll hydrolysis
Activators (+): dithiothreitol in combination with Mg2+ dithiothreitol can activate chlorophyllase-catalyzed chlorophyll hydrolysis; Lipids no or slight activity in absence of lipids. Activation by mixed spinach chloroplast lipids and also by varying degrees by several single plant lipids, monogalactosyl diacylglycerol, digalactosyl diacylglycerol, phosphatidylglycerol and to a lesser extent, phosphatidylcholine and sulfoquinovosyl diacylglycerol
Inhibitors (-): beta-carotene in absence of other lipids, inhibits chlorophyl a conversion

Tanaka, K.; Kakuno, T.; Yamashita, J.; Horio, T. Action of chlorophyllase purified from rye seedlings on light-harvesting bacteriochlorophyll of chromatophores and spheroplasts from Rhodospirillum rubrum (1983), J. Biochem., 93, 159-167.
Organisms: Secale cereale
Substrates and products: bacteriochlorophyll + H2O -> ? (hydrolyzes bacteriochlorophyll isolated from Rhodospirillum rubrum, but not the pigment bound to the membrane of chromatophores or spheroplasts from the bacterium. Acetone enables the enzyme to hydrolyze the bound pigment)
Source tissue: seedling

Terpstra, W. Studies on chlorophyllase. The mechanism of the action of lecithin liposomes on enzyme activity and the function of the carbohydrate moiety of the enzyme (1982), Biochim. Biophys. Acta, 681, 233-241.
Organisms: Phaeodactylum tricornutum
Metals and ions: Mg2+ in combination with dithiothreitol Mg2+ can activate chlorophyllase-catalyzed chlorophyll hydrolysis
Activators (+): dithiothreitol in combination with Mg2+ dithiothreitol can activate chlorophyllase-catalyzed chlorophyll hydrolysis; lecithin enhances hydrolysis of chlorophyll
Inhibitors (-): concanavalin A
Post-translational modification: side-chain modification glycoprotein; side-chain modification the sugar group not only stabilizes the enzyme, but also is essential for the manifestation of enzyme activity

Terpstra, W. Influence of lecithin liposomes on chlorophyllase-catalyzed chlorophyll hydrolysis: comparison of intramembraneous and solubilized Phaeodactylum chlorophyllase (1980), Biochim. Biophys. Acta, 600, 36-47.
Organisms: Phaeodactylum tricornutum
Substrates and products: chlorophyll + H2O -> chlorophyllide + ?
Metals and ions: Mg2+ (in combination with dithiothreitol Mg2+ can activate chlorophyllase-catalyzed chlorophyll hydrolysis)
Activators (+): dithiothreitol (in combination with Mg2+ dithiothreitol can activate chlorophyllase-catalyzed chlorophyll hydrolysis)
Inhibitors (-): Mg2+ (eliminates the activating effect of lecithin)
Stability: stabilized by chlorophyll

Tsuchiya, T.; Ohta, H.; Masuda, T.; Mikami, B.; Kita, N.; Shioi, Y.; Takamiya, K. Purification and characterization of two isozymes of chlorophyllase from mature leaves of Chenopodium album (1997), Plant Cell Physiol., 38, 1026-1031.
Organisms: Chenopodium album
Substrates and products: chlorophyll a + H2O -> chlorophyllide a + phytol; chlorophyll b + H2O -> chlorophyllide b + phytol
KM: 0.0031 mM for chlorophyll b (type 1 chlorophyllase); 0.004 mM for chlorophyll a (type 1 chlorophyllase); 0.0044 mM for chlorophyll b (type 2 chlorophyllase); 0.0046 mM for chlorophyll a (type 2 chlorophyllase)
Source tissue: leaf
Subunits: x * 43000 + x * 46000, SDS-PAGE
Molecular weight: 43000 Da (x * 43000 + x * 46000, SDS-PAGE); 46000 Da (x * 43000 + x * 46000, SDS-PAGE)
pH optimum: 6.6-7.6 (chlorophyll b, chlorophyllase type 1 and type 2); 6.6-8.6 (hydrolysis of chlorophyll a, chlorophyllase type 1 and type 2)
Purification: 2 isoenzymes: type 1 chlorophyllase and type 2 chlorophyllase

Scheumann, V.; Schoch, S.; Rudiger, W. Chlorophyll b reduction during senescence of barley seedlings (1999), Planta, 209, 364-370.
Organisms: Hordeum vulgare
Substrates and products: chlorophyll a + H2O -> chlorophyllide a + phytol
Source tissue: leaf (highest activity at days 4-6 of senescence)

Fernandez-Lopez, J.A.; Almela, L.; Almansa, M.S.; Lopez-Roca, J.M. Partial purification and properties of chlorophyllase from chlorotic Citrus limon leaves (1992), Phytochemistry, 31, 447-449.
Organisms: Citrus limon
Substrates and products: chlorophyll + H2O -> chlorophyllide + ?
KM: 0.278 mM for Chlorophyll
Source tissue: leaf
Molecular weight: 158000 Da (gel filtration)
pH optimum: 7.8
Purification: partial

Samaha, H.; Kermasha, S. Biocatalysis of chlorophyllase in a ternary micellar system containing Span 85 using purified and oxidized pheophytins as substrates (1997), J. Biotechnol., 55, 181-191.
Organisms: Phaeodactylum tricornutum
Substrates and products: pheophytin + H2O -> ?
Metals and ions: Mg2+ (optimal concentration of MgCl2 using pheophytin as substrate is 1.8 mM)
Activators (+): beta-carotene (increases hydrolytic activity); L-alpha-phosphatidyl-DL-glycerol (increases hydrolytic activity); L-alpha-phosphatidylcholine (increases hydrolytic activity)
Inhibitors (-): phytol (uncompetitive inhibition)
KM: 0.000206 mM for pheophytin
Purification: partial

Gaffar, R.; Kermasha, S.; Bisakowski, B. Biocatalysis of immobilized chlorophyllase in a ternary micellar system (1998), J. Biotechnol., 74, 45-55.
Organisms: Phaeodactylum tricornutum
Substrates and products: chlorophyll + H2O -> chlorophyllide + ?; immobilized enzyme shows a higher affinity towards chlorophyll than pheophytin as substrate; pheophytin + H2O -> ?
KM: 0.005 mM for pheophytin (soluble enzyme); 0.006 mM for Chlorophyll (soluble enzyme); 0.01 mM for Chlorophyll (immobilized enzyme); 0.09 mM for pheophytin (immobilized enzyme)
pH optimum: 8 (immobilized enzyme)
Temperature optimum: 35 °C (immobilized enzyme)

Tsuchiya, T.; Ohta, H.; Okawa, K.; Iwamatsu, A.; Shimada, H.; Masuda, T.; Takamiya, K. Cloning of chlorophyllase, the key enzyme in chlorophyll degradation: finding of a lipase motif and the induction by methyl jasmonate (1999), Proc. Natl. Acad. Sci. USA, 96, 15362-15367.
Organisms: Chenopodium album
Protein: CACLH (Q9LE89)
Natural substrates and products: key enzyme in chlorophyll degradation
Source tissue: leaf
Cloning: expression in Escherichia coli

Khalyfa, A.; Kermasha, S.; Marsot, P.; Goetghebeur, M. Purification and characterization of chlorophyllase from alga Phaeodactylum tricornutum by preparative native electrophoresis (1995), Appl. Biochem. Biotechnol., 53, 11-27.
Organisms: Phaeodactylum tricornutum
Substrates and products: chlorophyll a + H2O -> chlorophyllide a + phytol; chlorophyll b + H2O -> chlorophyllide b + phytol
Metals and ions: Mg2+ (in combination with dithiothreitol Mg2+ can activate chlorophyllase-catalyzed chlorophyll hydrolysis)
Activators (+): dithiothreitol (in combination with Mg2+ dithiothreitol can activate chlorophyllase-catalyzed chlorophyll hydrolysis); Lipids (plant membrane lipids, including phosphatidylserine, phosphatidylglycerol, and beta-carotene increase activity)
Inhibitors (-): diisopropyl fluorophosphate; phytol
Subunits: x * 43000 + x * 46000, SDS-PAGE
Molecular weight: 43000 Da (x * 43000 + x * 46000, SDS-PAGE); 46000 Da (x * 43000 + x * 46000, SDS-PAGE)
pH optimum: 8
Temperature optimum: 31 °C
Purification: partial

Khalyfa, A.; Kermasha, S.; Khamessan, A.; Marsot, P.; Alli, I. Purification and characterization of chlorophyllase from alga (Phaeodactylum tricornutum) by preparative isoelectric focusing (1993), Biosci. Biotechnol. Biochem., 57, 433-437.
Organisms: Phaeodactylum tricornutum
Substrates and products: chlorophyll a + H2O -> chlorophyllide a + phytol; chlorophyll b + H2O -> chlorophyllide b + phytol
Inhibitors (-): diisopropyl fluorophosphate (noncompeptitive)
pH optimum: 8 (enzyme form FI'); 8.5 (enzyme fraction FII' and FIII')
Purification: partial

Kermasha, S.; Khalyfa, A.; Marsot, P.; Alli, I.; Fournier, R. Biomass production, purification and characterization of chlorophyllase from alga (Phaeodactylum tricornutum) (1992), Biotechnol. Appl. Biochem., 15, 142-159.
Organisms: Phaeodactylum tricornutum
Metals and ions: Mg2+ (in combination with dithiothreitol Mg2+ can activate chlorophyllase-catalyzed chlorophyll hydrolysis)
Activators (+): dithiothreitol (in combination with Mg2+ dithiothreitol can activate chlorophyllase-catalyzed chlorophyll hydrolysis)
Inhibitors (-): diisopropyl fluorophosphate; iodoacetamide; NEM
Specific activity: 9.79 µmol/min/mg (enzyme isolated at the exponential growth phase); 134.4 µmol/min/mg (enzyme isolated at the stationary growth phase)
Localisation: thylakoid membrane
pH optimum: 8.5
pH range: 7.5-8.8 (pH 7.5: about 35% of maximal activity, pH 8.8: about 65% of maximal activity)

El-Saht, H.M. Effects of delta-aminolevulinic acid on pigment formation and chlorophyllase activity in French bean leaf (2000), Acta Biol. Hung., 51, 83-90.
Organisms: Phaseolus vulgaris
Protein: var. contender
Reaction and mechanism: chlorophyll + H2O = phytol + chlorophyllide (also catalyzes chlorophyllide transfer, e.g. converts chlorophyll to methylchlorophyllide)
Natural substrates and products: chlorophyll + H2O -> phytol + chlorophyllide
Inhibitors (-): levulinic acid (inhibits the chlorophyll synthesis in greening leaves, alters the chlorophyll a/chlorophyll b ratio)
Specific activity: 0.00072 µmol/min/mg (etiolated leaf)
Localisation: chloroplast
Source tissue: leaf (of etiolated yound plants)
pH optimum: 7 (assay at)
Temperature optimum: 35 °C (assay at)

Todorov, D.T.; Karanov, E.N.; Smith, A.R.; Hall, M.A. Chlorophyllase activity and chlorophyll content in wild type and eti5 mutant of Arabidopsis thaliana subjected to low and high temperatures (2003), Biol. Plant., 46, 633-636.
Organisms: Arabidopsis thaliana
Protein: wild-type and ethylene-insensitive mutant eti5
Reaction and mechanism: chlorophyll + H2O = phytol + chlorophyllide (also catalyzes chlorophyllide transfer, e.g. converts chlorophyll to methylchlorophyllide)
Natural substrates and products: chlorophyll a + H2O -> phytol + chlorophyllide a
Source tissue: leaf
Thermal stability: 4 °C (24 h exposure at 4°C followed by 10 d of recovery, leads to overall reduced enzyme activity with the eti5 mutant plants being more sensitive, during the stress time and the first day of recovery the enzyme activity is highly reduced, the enzyme activity is more affected during the experiment time in wild-type plants, overview); 38 °C (24 h exposure at 4°C followed by 10 d of recovery, leads to overall reduced enzyme activity with the eti5 mutant plants being more sensitive, during the stress time and the first day of recovery the enzyme activity is highly reduced, the enzyme activity is more affected during the experiment time in wild-type plants, overview)
Names used: Chlase

Yi, Y.; Kermasha, S.; L'Hocine, L.; Neufeld, R. Encapsulation of chlorophyllase in hydrophobically modified hydrogel (2002), J. Mol. Catal. B, 19-20, 319-325.
Organisms: Phaeodactylum tricornutum
Reaction and mechanism: chlorophyll + H2O = phytol + chlorophyllide (also catalyzes chlorophyllide transfer, e.g. converts chlorophyll to methylchlorophyllide)
Substrates and products: chlorophyll + H2O -> phytol + chlorophyllide; pheophytin + H2O -> phytol + pheophorbide
Localisation: membrane
Post-translational modification: glycoprotein
Temperature optimum: 35 °C (assay at)
Application: biotechnology (encapsulation of the enzyme in micelles of different media within alginate hydrogels increases the enzyme activity in e.g. Tris buffer or hexane, extent of enhancement of the partition coefficient depends on the amount and hydrophobicity of the components intrduced into alginate, affecting the hydrophobic-hydrophilic balance of the gel)

Hornero-Mendez, D.; Minguez-Mosquera, M.I. Chlorophyll disappearance and chlorophyllase activity during ripening of Capsicum annuum L. fruits (2002), J. Sci. Food Agric., 82, 1564-1570.
Organisms: Capsicum annuum
Protein: cv. Agridulce
Reaction and mechanism: chlorophyll + H2O = phytol + chlorophyllide (also catalyzes chlorophyllide transfer, e.g. converts chlorophyll to methylchlorophyllide)
Natural substrates and products: chlorophyll a/b + H2O -> phytol + chlorophyllide
Substrates and products: chlorophyll a + H2O -> phytol + chlorophyllide (best substrate, stereospecific for the substrate, no activity with the C13-epimer); chlorophyll b + H2O -> phytol + chlorophyllide (stereospecific for the substrate, no activity with the C13-epimer); pheophytin a + H2O -> phytol + pheophorbide; pheophytin b + H2O -> phytol + pheophorbide
Activators (+): 2-mercaptoethanol (13% stimulation at 1 mM, 24 h preincubation); dithiothreitol (13% stimulation at 1 mM, 24 h preincubation)
Inhibitors (-): 4-hydroxymercuribenzoate (93% inhibition at 1 mM, 24 h preincubation); Co2+ (56% inhibition at 0.01 mM, 24 h preincubation); Cu2+ (55% inhibition at 0.01 mM, 24 h preincubation); Fe2+ (89% inhibition at 0.01 mM, 24 h preincubation); Fe3+ (13% inhibition at 0.01 mM, 24 h preincubation); Hg2+ (85% inhibition at 0.01 mM, 24 h preincubation); Mg2+ (12% inhibition at 0.01 mM, 24 h preincubation); Mn2+ (67% inhibition at 0.01 mM, 24 h preincubation); poor inhibition by methyl methanethiosulfonate and iodoacetamide; N-ethylmaleimide (13% inhibition at 1 mM, 24 h preincubation); pheophytin b (substrate inhibition above 0.005 mM); Zn2+ (60% inhibition at 0.01 mM, 24 h preincubation)
KM: 0.0027 mM for pheophytin a (pH 7.5, 35°C); 0.004 mM for chlorophyll b (pH 7.5, 35°C); 0.0064 mM for pheophytin b (pH 7.5, 35°C); 0.011 mM for chlorophyll a (pH 7.5, 35°C)
Localisation: chloroplast; chromoplast; thylakoid membrane (intrinsic)
Source tissue: fruit (green, fresh or ripening)
pH optimum: 8.5
pH range: 7-11.5 (35% of maximal activity at pH 7.0, 60& of maximal activity at pH 11.5)
Temperature optimum: 50 °C
Temperature range: 30-70 °C
Thermal stability: 40 °C (stable for 1 h); 50 °C (degradation after 40 min, more rapid at higher temperatures)
Storage: -20°C, stable for at least 1 year without loss of activity; 25°C, loss of 50% activity within 6 days; 4°C, loss of 50% within 18 days
Purification: partially
Names used: Chlase

Roca, M.; Minguez-Mosquera, M.I. Involvement of chlorophyllase in chlorophyll metabolism in olive varieties with high and low chlorophyll content (2003), Physiol. Plant., 117, 459-466.
Organisms: Olea europaea
Protein: 3 varieties: Hojiblance, Picual, and Arbequina
Reaction and mechanism: chlorophyll + H2O = phytol + chlorophyllide (also catalyzes chlorophyllide transfer, e.g. converts chlorophyll to methylchlorophyllide)
Natural substrates and products: 13-OH-chlorophyll a + H2O -> phytol + 13-OH-chlorophyllide a (in varieties Hojiblanca and Picual); chlorophyll a + H2O -> phytol + chlorophyllide a (product: chlorophyllide a production occurs only in variety Arbequina); no activity with chlorophyll b in all variants; pheophytin a + H2O -> phytol + pheophorbide (in varieties Hojiblanca and Picual)
Specific activity: enzyme activity at different growth phases and ripening states, overview
Source tissue: fruit (olives, enzyme activity depends on the growth phase and ripening state)

Tsuchiya, T.; Suzuki, T.; Yamada, T.; Shimada, H.; Masuda, T.; Ohta, H.; Takamiya, K. Chlorophyllase as a serine hydrolase: identification of a putative catalytic triad (2003), Plant Cell Physiol., 44, 96-101.
Organisms: Chenopodium album
Reaction and mechanism: chlorophyll + H2O = phytol + chlorophyllide (also catalyzes chlorophyllide transfer, e.g. converts chlorophyll to methylchlorophyllide, catalytic mechanism, catalytic triad is composed of Ser162, Asp191, and His262, and reveals the enzyme as a serine hydrolase)
Substrates and products: chlorophyll + H2O -> phytol + chlorophyllide
Inhibitors (-): diisopropyl fluorophosphate (irreversible, 91% inhibition at 10 mM, 1 h preincubation at pH 7.0 and 30°C); iodoacetamide (irreversible, 6% inhibition at 10 mM, 1 h preincubation at pH 7.0 and 30°C); N-ethylmaleimide (irreversible, 15.9% inhibition at 10 mM, 1 h preincubation at pH 7.0 and 30°C); PCMB (irreversible, 92.6% inhibition at 1 mM, 1 h preincubation at pH 7.0 and 30°C); PMSF (irreversible, 89.2% inhibition at 10 mM, 1 h preincubation at pH 7.0 and 30°C)
Variants: C234A (site-directed mutagenesis, highly reduced activity compared to the wild-type enzyme); C248A (site-directed mutagenesis, highly reduced activity compared to the wild-type enzyme); C282A (site-directed mutagenesis, highly reduced activity compared to the wild-type enzyme); D191N (site-directed mutagenesis, inactive mutant); D264N (site-directed mutagenesis, highly reduced activity compared to the wild-type enzyme); H100A (site-directed mutagenesis, highly reduced activity compared to the wild-type enzyme); H161A (site-directed mutagenesis, inactive mutant); H241A (site-directed mutagenesis, about 90% reduced activity compared to the wild-type enzyme); H254A (site-directed mutagenesis, nearly inactive mutant); H254Y (site-directed mutagenesis, about 90% reduced activity compared to the wild-type enzyme); H262A (site-directed mutagenesis, nearly inactive mutant); H262Y (site-directed mutagenesis, nearly inactive mutant); H81A (site-directed mutagenesis, about 85% reduced activity compared to the wild-type enzyme); S162A (site-directed mutagenesis, nearly inactive mutant); S167A (site-directed mutagenesis, about 50% reduced activity compared to the wild-type enzyme)
Cloning: expression of wild-type and mutant enzymes in Escherichia coli
Names used: Chlase; CLH

Benedetti, C.E.; Arruda, P. Altering the expression of the chlorophyllase gene ATHCOR1 in transgenic Arabidopsis caused changes in the chlorophyll-to-chlorophyllide ratio (2002), Plant Physiol., 128, 1255-1263.
Organisms: Arabidopsis thaliana
Protein: ecotype Columbia Col-0, gene ATHCOR1
Reaction and mechanism: chlorophyll + H2O = phytol + chlorophyllide (also catalyzes chlorophyllide transfer, e.g. converts chlorophyll to methylchlorophyllide)
Natural substrates and products: chlorophyll a/b + H2O -> phytol + chlorophyllide (the enzyme is involved in the regulation of chlorophyll a and b content)
Substrates and products: chlorophyll a/b + H2O -> phytol + chlorophyllide (specific for); no activity with 4-nitrophenyl esters of fatty acids and tributyrin
Metals and ions: divalent cations stimulate
Activators (+): wounding (induces enzyme expression from gene ATHCOR1 in leaves)
Inhibitors (-): Triton X-100 (strong inhibition at 0.2-1.0%)
Source tissue: flower (developing, constitutive expression of gene AtChl2 and gene ATHCOR1, expression of recmbinant enzyme in mutant transgenic plants); flower bud (AtChl2); leaf (low content of ATHCOR1, expression of AtChl2); not in root
Variants: gene ATHCOR1: construction of transgenic Arabidopsis thaliana plants overexpressing the enzyme via infection with Agrobacterium tumefaciens and transformation, sense and antisense orientation, the sense mutation changed the chlorophyll a to chlorophyll b ratio, overview, gene AtCLH2: cloning and analysis
pH optimum: 7 (assay at)
Temperature optimum: 25 °C (assay at)
Storage: 4°C, stable
Organic solvents: Acetone (strong reduction of activity at above 40%)
Cloning: expression of gene ATHCOR1 in Escherichia coli BL21 as maltose-binding protein fusion protein, cloning of the gene into an expression vector for transformation of Arabidopsis thaliana plants
Purification: recombinant maltose-binding fusion protein from Escherichia coli
Names used: Chlase; coronatine-induced protein

Arkus, K.A.; Cahoon, E.B.; Jez, J.M. Mechanistic analysis of wheat chlorophyllase (2005), Arch. Biochem. Biophys., 438, 146-155.
Organisms: Triticum aestivum
Protein: wheat
Natural substrates and products: chlorophyll + H2O => chlorophyllide + phytol
Substrates and products: p-nitrophenyl butyrate + H2O -> p-nitrophenol + butyrate; p-nitrophenyl decanoate + H2O -> p-nitrophenol + decanoate; p-nitrophenyl palmitate + H2O -> p-nitrophenol + palmitate
KM: 0.2 mM for p-nitrophenyl palmitate (final concentration of 10% v/v acetonitrile at 37°C); 0.52 mM for p-nitrophenyl decanoate (final concentration of 10% v/v acetonitrile at 37°C); 69 mM for Chlorophyll (at 25°C); 570 mM for p-nitrophenyl butyrate (final concentration of 10% v/v acetonitrile at 25°C)
kcat: 0.2 s-1 for p-nitrophenyl palmitate; 0.52 s-1 for p-nitrophenyl decanoate; 10.3 s-1 for p-nitrophenyl butyrate; 566 s-1 for Chlorophyll
Specific activity: 15 µmol/min/mg (21 chlorophyllide a at 25°C, 10 chlorophyllide b at 25°C)
Source tissue: leaf (etiolated seedling)
Molecular weight: 33880 Da (calculation from sequence of cDNA)
Temperature range: 10-75 °C
pI: 5.7 (calculation from sequence of cDNA)
Storage: -80°C, 25 mM Tris buffer, pH 8.0, 100 mM NaCl
Cloning: expression in Escherichia coli
Application: agriculture (manipulation of chlorophyll degradation)
Names used: chlorophyll-chlorophyllidohydrolase; chlorophyllase